Reaction: uridine (CHEBI:16704) + hydrogenphosphate (CHEBI:43474) => uracil (CHEBI:17568) + alpha-D-ribose 1-phosphate(2-) (CHEBI:57720)

Mechanism proposal 1 (rating 3 of 3): A probable mechanism of pyrimidine phosphorylation is similar to the Sn1 type reaction proposed for purine nucleoside phosphorylase - the polarisation of the N1-C1' glycosidic bond. This polarisation is encourages by three major factors: the nucleoside could bind in high energy conformation which would strain the glycosidic bond; the flow of electrons from the glycosidic bond to the pyrimidine ring could be readily stabilised by positive charges of Arg168 and Lys187; and the resulting partial positive charge at C1' could be stabilised by the formation of an oxocarbenium ion at O4', which in turn would be stabilised by the negative charge on O4 of the phosphate ion. Once the partial positive charge has built up at the C1' position of the glycosidic bond, the O4 of the phosphate ion attacks at the C1' position of the pyridimine nucleoside resulting in a pyrimidine base and alpha-D-ribose1-phosphate as products. The cleaved pyrimidine can then be protonated by His82.
Step 1. His82 deprotonates phosphate.
Step 2. In a heterolysis reaction, the C-N bond between ribose and the purine is cleaved.
Step 3. Phosphate initiates a nucleophilic attack on the ribose in an addition reaction.
Step 4. The nucleoside deprotonates His86.
Chemical components: bimolecular nucleophilic addition, proton transfer, native state of enzyme regenerated, heterolysis
References: (PMID:9817849); (PMID:16469506); (PMID:26919527); (PMID:24699659); (PMID:9698549); doi:10.2174/138527206777697995; (PMID:15003451); (PMID:26298314); (PMID:29633966)

Catalytic residues:
- Asp161 (Asp161 in PDB 1brw chain A, CATH 3.40.1030.10): electrostatic stabiliser
- Arg168 (Arg168 in PDB 1brw chain A, CATH 3.40.1030.10): electrostatic stabiliser, hydrogen bond donor
- His82 (His82 in PDB 1brw chain A, CATH 3.40.1030.10): electrostatic stabiliser, hydrogen bond acceptor, hydrogen bond donor, proton acceptor, proton donor
- Ser183 (Ser183 in PDB 1brw chain A, CATH 3.40.1030.10): electrostatic stabiliser, hydrogen bond acceptor
- Lys187 (Lys187 in PDB 1brw chain A, CATH 3.40.1030.10): electrostatic stabiliser, hydrogen bond donor

The enzyme is pyrimidine-nucleoside phosphorylase (EC 2.4.2.2), M-CSA entry 91. Reference protein: pdp (P77836) of Geobacillus stearothermophilus (Bacillus stearothermophilus).
Pyrimidine-nucleoside phosphorylase (Py-NP) catalyses the reversible phosphorylation of both uridine and thymidine in the nucleotide synthesis salvage pathway. It is found in all lower organisms whilst in higher organisms such phosphorylases are specific to those individual nucleosides. Nevertheless, Py-NPs share 40% sequence similarity with thymidine specific phosphorylase seen in higher organisms, a prominent drug target in treating breast cancer.
